NPM1P34 (Homo sapiens): relations recorded in Comparative Toxicogenomics Database

NPM1P34 is affected by chloropicrin [PMID 26352163].